Unique Features of Nodules.(A) Nod factor activation of the CSSP
Gene Expression in Nitrogen-Fixing Symbiotic Nodule Cells in Medicago truncatula and Other Nodulating Plants. Peter Mergaert, et al. Plant Cell. 2020 Jan;32(1):42-68. PMC6961632, F1

Unique Features of Nodules.(A) Nod factor activation of the CSSP. Brown, signaling in the rhizobium symbiont resulting in Nod factor production. Gray, CSSP in the host cells activates nodule organogenesis, infection, and autoregulation of nodulation.(B) Organization of nodule tissues. Tissues are color-coded. The dividing meristem cells (yellow) give rise at the edge to several vascular bundles (blue) concentrically organized around the central nodule tissue. The meristem cells (2C to 4C DNA content) also give rise to the central nodule tissue, which is mainly composed of infected symbiotic cells formed from postmeristematic cells by successive rounds of endoreduplication (shades of gray from light to dark indicate cells with increasing ploidy from 8C to 64C). Infection threads (green) deliver rhizobia to early differentiating symbiotic cells.(C) Infection threads, filled with rhizobium bacteria, are initiated in a root hair and have polar growth (red). The underlying cortical cells are activated and initiate a cell cycle. Outer cortical cells, adjacent to an infection thread-carrying cell, do not complete the cell cycle but form a cytoplasmic bridge (related to a phragmosome) that will be penetrated by the growing infection thread, which is referred to as a preinfection thread. Inner cortical cells complete the cell cycle and the newly generated cells constitute the nodule primordium. Drawings are based on .(D) An infection thread reaching a target cell in a nodule primordium or growing nodule releases rhizobia by endocytosis. The exocytosis pathway of the host cell targets proteins and peptides to bacteria located in vesicles called symbiosomes, resulting in the differentiation of these bacteria into nitrogen-fixing bacteroids. PTI is actively repressed in symbiotic cells. Specific expression in symbiotic cells is required for the production of symbiosome-targeted secretory proteins (green and orange), for immune suppression functions (yellow), and for metabolism [purple, see (F)].(E) A fully mature symbiotic cell is entirely filled with bacteroid-containing symbiosomes and has a central vacuole and a polyploid nucleus (blue).(F) Integration of the bacteroid metabolism (brown) with symbiotic cell metabolism (gray) relies on complementarity of the metabolic functions in both symbiotic partners and a complex exchange of small molecules mediated by a multitude of transporters. Some metabolic steps require a third partner, the plastid (green). The drawing is based on , , and .

Candidate Homo sapiens genes, from OCR of the figure and alias matching: TF, ERN2, NIN, MNT, PEPC, DCT, SST, FEN1
